# Long-chain specific acyl-CoA dehydrogenase, mitochondrial (gene ACADL, UniProt P28330, HMDBP00102, locus 2q34); also called LCAD

Organism: Homo sapiens
EC: 1.3.8.8, 1.3.8.7
Location: Mitochondrion matrix
General function: Involved in acyl-CoA dehydrogenase activity
Domains: Acyl-CoA_dh_1 (PF00441), Acyl-CoA_dh_M (PF02770), Acyl-CoA_dh_N (PF02771)

## Reactions
Long-chain-acyl-CoA+electron-transfer flavoprotein = long-chain-2,3-dehydroacyl-CoA+reduced electron-transfer flavoprotein (experimental data)
reaction R01279 (experimental data)
reaction R03777 (experimental data)
reaction R03857 (experimental data)
reaction R03990 (experimental data)
reaction R04751 (experimental data)
reaction R04754 (experimental data)

## Pathways
Carnitine palmitoyl transferase deficiency (I) (SMP00538); Carnitine palmitoyl transferase deficiency (II) (SMP00541); Ethylmalonic Encephalopathy (SMP00181); Fatty acid Metabolism (SMP00051); fatty acid metabolism; Glutaric Aciduria Type I (SMP00185); Long chain acyl-CoA dehydrogenase deficiency (LCAD) (SMP00539); Medium chain acyl-coa dehydrogenase deficiency (MCAD) (SMP00542); Mitochondrial Beta-Oxidation of Long Chain Saturated Fatty Acids (SMP00482); Mitochondrial Beta-Oxidation of Short Chain Saturated Fatty Acids (SMP00480); mitochondrial fatty acid beta-oxidation; PPAR signaling pathway (map03320); Short Chain Acyl CoA Dehydrogenase Deficiency (SCAD Deficiency) (SMP00235); Short-chain 3-hydroxyacyl-CoA dehydrogenase deficiency (SCHAD) (SMP00568); Trifunctional protein deficiency (SMP00545); Very-long-chain acyl coa dehydrogenase deficiency (VLCAD) (SMP00540)

## Associated metabolites
FAD; Palmityl-CoA; Heptadecanoyl CoA; Stearoyl-CoA; Eicosanoyl-CoA; Acetyl-CoA; Propionyl-CoA; Butyryl-CoA; Pentanoyl-CoA; Heptanoyl-CoA; Octanoyl-CoA; Nonanoyl-CoA; Decanoyl-CoA (n-C10:0CoA); Undecanoyl-CoA; Lauroyl-CoA; Tetracosanoyl-CoA; Crotonoyl-CoA; Glutaconyl-CoA; trans-2-Hexenoyl-CoA; (2E)-Octenoyl-CoA; (2E)-Decenoyl-CoA; (2E)-Tetradecenoyl-CoA; 3Z-dodecenoyl-CoA; (2E)-Dodecenoyl-CoA; Isobutyryl-CoA; 2-Methylhexanoyl-CoA; Isovaleryl-CoA; Pristanoyl-CoA; 2-Methylbutyryl-CoA; Acrylyl-CoA; (2E)-Hexadecenoyl-CoA; trans-Octadec-2-enoyl-CoA; Hexanoyl-CoA; Tetradecanoyl-CoA; FADH

## Gene Ontology
Biological process: carnitine catabolic process; carnitine metabolic process, CoA-linked; long-chain fatty acid catabolic process; negative regulation of fatty acid biosynthetic process; negative regulation of fatty acid oxidation; regulation of cholesterol metabolic process; temperature homeostasis; fatty acid beta-oxidation using acyl-CoA dehydrogenase; protein homotetramerization
Cellular component: mitochondrial membrane; mitochondrial matrix
Function: oxidoreductase activity; fad or fadh2 binding; adenyl nucleotide binding; acyl-coa dehydrogenase activity; purine nucleoside binding; nucleoside binding; catalytic activity; binding; oxidoreductase activity, acting on the ch-ch group of donors
Molecular function: flavin adenine dinucleotide binding; fatty-acyl-CoA binding; long-chain-acyl-CoA dehydrogenase activity; palmitoyl-CoA oxidase activity
Process: metabolic process; oxidation reduction

## References
PMID 14702039, PMID 15815621, PMID 15489334, PMID 1774065, PMID 1559716